Pathway: 5,6,7,8-tetrahydromethanopterin biosynthesis
Organism: Methanosphaera stadtmanae (strain ATCC 43021 / DSM 3091 / JCM 11832 / MCB-3)

Class: Cofactor biosynthesis

Member: GTP cyclohydrolase MptA, gene mptA (Msp_0294), UniProt Q2NI42, EC 3.5.4.39
  GTP + H2O = 7,8-dihydroneopterin 2',3'-cyclic phosphate + formate + diphosphate + H(+) [RHEA:25860]
  Cofactors: Fe(2+)
  Function: Converts GTP to 7,8-dihydro-D-neopterin 2',3'-cyclic phosphate, the first intermediate in the biosynthesis of coenzyme methanopterin.
  Evidence for the pathway: by sequence model
